NANOG: pathway-derived functional interactions
Reactome functional interaction network. Organism: Homo sapiens.

NANOG acts on [activation, same complex, shared input] SOX2.
NANOG acts on [expression control] ADIRF, ARHGAP24, ASCL1, AUTS2, BIN1, CCND1, CDX2, CITED2, COMP, CXCR3, DMBT1, EBF3, GAS7, HOXC5, HOXC6, ID1, IL2RG, IL7, LITAF, MEF2C, MMP19, MYOG, NME1, NOD2, OTX2, PRRX1, REST, RUFY3, SEMA7A, SERPINE2, SFRP2, SHOX, TBX15, TCF7L1, TFEC, TMEM119, TWIST2, UNC45B, ZMYND8.
NANOG acts on and is inhibited (-) by [activation, expression control, inhibition, same complex, same reaction, shared input] POU5F1.
NANOG acts on and is inhibited (-) by [activation, inhibition, same complex, shared input] SALL4.
NANOG acts on and is inhibited (-) by [activation, inhibition] NR6A1.
NANOG inhibits (-) and is acted on by [activation, inhibition, same complex, shared input] CTNNB1, SMAD2, SMAD3, SMAD4, TBPL2.
NANOG inhibits (-) and is acted on by [activation, inhibition, same complex] FOXH1.
NANOG inhibits (-) and is acted on by [activation, inhibition] EOMES, TRIM33.
NANOG is functionally linked, without direction, to [same complex, shared input] FOXP1, KLF4, LEF1, PBX1, PRDM14, TCF7, ZSCAN10.
NANOG is functionally linked, without direction, to [same reaction] BMP4, EPAS1, NR5A1, ZIC3.